Therapeutic Drug Monitoring of Endoxifen for Tamoxifen Precision Dosing: Feasible in Patients with Hormone-Sensitive Breast Cancer
Therapeutic Drug Monitoring of Endoxifen for Tamoxifen Precision Dosing: Feasible in Patients with Hormone-Sensitive Breast Cancer. C. Louwrens Braal, et al. Clin Pharmacokinet. 2022;61(4):527-537. PMC8975771, F1

Main metabolism pathway of tamoxifen into its most active metabolite, endoxifen. CYP cytochrome P450
